MNXR178680: TRANS-RXNAVI-26352.ce.brachyexp.TRIMETHYLSULFONIUM_TRIMETHYLSULFONIUM

Reaction: PMF (MNXM01) [side 1] + trimethylsulfonium (MNXM2438) [side 2] = PMF (MNXM01) [side 2] + trimethylsulfonium (MNXM2438) [side 1]
Mass and charge balanced. Transport between compartments.

The same reaction in each source database:
- ModelSEED rxn29263 (TRANS-RXNAVI-26352.ce.brachyexp.TRIMETHYLSULFONIUM_TRIMETHYLSULFONIUM): H+ [inside] + Trimethylsulfonium [outside] = H+ [outside] + Trimethylsulfonium [inside]
